Rufy1 (MGI:MGI:2429762)
GO-CAM causal activity model. Organism: Mus musculus.

Annotated activities:
- Rufy1 acts causally upstream of or within regulation of endocytosis [direct assay: PMID 11172003]
- Rufy1 acts causally upstream of or within small GTPase-mediated signal transduction [direct assay: PMID 11172003]
- Rufy1 acts causally upstream of or within protein transport [direct assay: PMID 11172003]
- Rufy1 has protein binding; input Rab4a [physical interaction: PMID 11172003]
Other statements:
- Rufy1 (located in cytoplasm) [direct assay: PMID 11172003]
- Rufy1 (located in not cytosol) [direct assay: PMID 11172003]
- Rufy1 (located in not late endosome) [direct assay: PMID 11172003]